A KEGG ortholog group

## Pathways
  PPAR signaling pathway (map03320)
  Hormone signaling (map04081)
  AMPK signaling pathway (map04152)
  Longevity regulating pathway (map04211)
  Adipocytokine signaling pathway (map04920)
  Type II diabetes mellitus (map04930)
  Non-alcoholic fatty liver disease (map04932)
  Alcoholic liver disease (map04936)

## Diseases
  Adiponectin deficiency (H00967)

## Functional classification
  KEGG Orthology (KO) > Brite Hierarchies > Protein families: signaling and cellular processes > Cytokines and neuropeptides
  KEGG Orthology (KO) > Brite Hierarchies > Protein families: signaling and cellular processes > Domain-containing proteins not elsewhere classified
  Cytokines and neuropeptides > Neuropeptides > Unclassified
  Domain-containing proteins not elsewhere classified > C1q domain-containing proteins > Adiponectin / short collagen group proteins

Name of this ortholog: adiponectin
KEGG ortholog K07296
Symbol: ADIPOQ, ACDC

## Genes in model organisms
  Homo sapiens (human): ADIPOQ
  Mus musculus (house mouse): Adipoq
  Rattus norvegicus (rat): Adipoq
  Danio rerio (zebrafish): adipoqa, adipoqb

## Cross-references
  TC: 8.A.94.1.1

## References
  Dridi S and Taouis M. Adiponectin and energy homeostasis: consensus and controversy. J Nutr Biochem 20:831-9 (2009) doi:10.1016/j.jnutbio.2009.06.003
  Yamauchi T et al. The fat-derived hormone adiponectin reverses insulin resistance associated with both lipoatrophy and obesity. Nat Med 7:941-6 (2001) doi:10.1038/90984
  Maeda K et al. cDNA cloning and expression of a novel adipose specific collagen-like factor, apM1 (AdiPose Most abundant Gene transcript 1). Biochem Biophys Res Commun 221:286-9 (1996) PMID:8619847
